Pram1: innate immunity interactions
Curated in InnateDB. Organism: Mus musculus.

- Stat4 interacts with Pram1 (transcriptional regulation; Pram1 dna). chromatin immunoprecipitation array, CD4-positive helper T cell, PMID 19710469